# C1a-C1b:*-X:C5a-C1c; C5a-C1c:O5a+*-*+N1a:C1a+C6a-C1b+C6a
KEGG reaction class RC00426 (atom-type changes at the reaction centre, the different atoms and the matched atoms)

[Substrate-product pairs]
  Pyruvate / 3-Chloro-D-alanine
  Pyruvate / 3-Chloro-L-alanine

[Reactions]
  3-Chloro-D-alanine + H2O <=> Pyruvate + Hydrochloric acid + Ammonia (R01031)
  Cl- + Pyruvate + Ammonia <=> 3-Chloro-L-alanine + H2O (R01032)
